An enzyme

## Reaction
- L-tryptophan + 2-oxoglutarate = (indol-3-yl)pyruvate + L-glutamate

## Reactions in KEGG
- 5-Hydroxy-L-tryptophan + 2-Oxoglutarate <=> 5-Hydroxyindolepyruvate + L-Glutamate (R02700)
- L-Tryptophan + 2-Oxoglutarate <=> Indolepyruvate + L-Glutamate (R00684)

## Substrates
- L-tryptophan; 2-oxoglutarate

## Products
- (indol-3-yl)pyruvate; L-glutamate

## Pathways
- Tryptophan metabolism (map00380)
- Metabolic pathways (map01100)

The enzyme described above: tryptophan transaminase
EC 2.6.1.27
Class: Transferases > Transferring nitrogenous groups > Transaminases
Systematic name: L-tryptophan:2-oxoglutarate aminotransferase
Also called: L-phenylalanine-2-oxoglutarate aminotransferase; tryptophan aminotransferase; 5-hydroxytryptophan-ketoglutaric transaminase; hydroxytryptophan aminotransferase; L-tryptophan aminotransferase; L-tryptophan transaminase

## Comment
- A pyridoxal-phosphate protein. Also acts on 5-hydroxytryptophan and, to a lesser extent, on the phenyl amino acids.

## Orthologs
- tryptophan aminotransferase (Tam1, K14265)
- aromatic amino acid aminotransferase I / 2-aminoadipate transaminase (ARO8, K00838): budding yeast ARO8

## History
- EC 2.6.1.27 created 1972

## References
- George H and Gabay S. Brain aromatic aminotransferase. I. Purification and some properties of pig brain L-phenylalanine-2-oxoglutarate aminotransferase. Biochim Biophys Acta 167:555-66 (1968) PMID:5722279
- O'Neil SR and DeMoss RD. Tryptophan transaminase from Clostridium sporogenes. Arch Biochem Biophys 127:361-9 (1968) PMID:5697992
- TANGEN O et al. SEPARATION AND PURIFICATION OF AROMATIC AMINO ACID TRANSAMINASES FROM RAT BRAIN. Biochim Biophys Acta 96:82-90 (1965) PMID:14285270
